Organism: Homo sapiens

Regulation collected from pathway and interaction resources:
1. NTRK3 (NT-3 growth factor receptor) acts on [this gene product] [AlzPathway, CellCall, DIP, HPMR, HPRD, PhosphoPoint, Wang; PMID 9775403, 10713102, 1653651, 7679912, 9488719, 9973222]
2. BDNF (Neurotrophic factor BDNF precursor form) activates [this gene product] [BioGRID, DIP, HINT, HPRD, SPIKE, Wang; PMID 7703225, 33961781, 8241191, 17145710]
3. NGFR (Tumor necrosis factor receptor superfamily member 16) inhibits [this gene product] [AlzPathway, CellCall, Wang; PMID 9775403]
4. NTRK2 (BDNF/NT-3 growth factors receptor) acts on [this gene product] [CellCall, HPRD, PhosphoPoint, Wang; PMID 8621424]
5. POU4F3 (POU domain, class 4, transcription factor 3) activates [this gene product] [SPIKE; PMID 15465029]
6. Signalling regulators without a cited paper, each activates [this gene product]: BMP7, CREB1, MEF2C, TGFB1 [Wang]
7. Signalling regulators without a cited paper, each inhibits [this gene product]: DPYSL2, MAPK3 [Wang]
8. FOS (Protein c-Fos) induces transcription of [this gene product] [RegNetwork, TRED, TRRUST, DoRothEA confidence A; PMID 7733919]
9. SOX9 (Transcription factor SOX-9) induces transcription of [this gene product] [ExTRI, NTNU.Curated; PMID 21508350]
10. ZNF175 (Zinc finger protein 175) induces transcription of [this gene product] [TRRUST, DoRothEA confidence D; PMID 19247725]
11. hsa-miR-200c targets the mRNA of [this gene product] [miRTarBase; PMID 23185507]
12. hsa-miR-21 targets the mRNA of [this gene product] [miRTarBase; PMID 22019057]
13. Small molecules without a cited paper, each acts on [this gene product]: 457193, 5978 [CancerDrugsDB]

Intercellular roles and location: extracellular, intracellular, ligand, secreted
NetPath pathways: Brain-derived neurotrophic factor (BDNF)
SignaLink pathways: Receptor tyrosine kinase

Target: NTF3
Identifier: P20783
Protein name: Neurotrophin-3